# H2AC12
Organism: Homo sapiens
Identifier: Q96KK5
Protein name: Histone H2A type 1-H

Regulation collected from pathway and interaction resources:
1. DZIP3 (E3 ubiquitin-protein ligase DZIP3) activates H2AC12 [SIGNOR; PMID 18206970]
2. SLBP (Histone RNA hairpin-binding protein) activates H2AC12 [SIGNOR; PMID 19155325]
3. Signalling regulators without a cited paper, each acts on H2AC12: RPS6KA5 [PhosphoSite]
4. AR (Androgen receptor) regulates transcription of H2AC12 [HTRIdb; PMID 20610535]
5. FOXP3 (Forkhead box protein P3) regulates transcription of H2AC12 [HTRIdb; PMID 20554955]
6. Phosphorylation at Ser2 by RPS6KA5 [PhosphoSite]
7. Monoubiquitination at Lys119 by DZIP3 [SIGNOR; PMID 18206970]

Intercellular roles and location: ecm, intracellular